Reaction: Prostaglandin D2 <=> Prostaglandin J2 + H2O
KEGG reaction R02801

Equation:
Prostaglandin D2 <=> Prostaglandin J2 + H2O

Compounds:
  H2O (C00001, H2O)
  Prostaglandin D2 (C00696, C20H32O5)
  Prostaglandin J2 (C05957, C20H30O4)

Substrate-product pairs:
  Prostaglandin D2 / Prostaglandin J2 (RC00749)

Pathways:
  Arachidonic acid metabolism (map00590)
  Metabolic pathways (map01100)

Comment:
  unclear reaction
